Pathway figure: BRAF gene: From human cancers to developmental syndromes
Paper: BRAF gene: From human cancers to developmental syndromes. Muhammad Ramzan Manwar Hussain, et al. Saudi J Biol Sci. 2015 Jul;22(4):359-373. PMC4486731
Automatic matches of the figure's words to Homo sapiens gene names (unchecked): TGFB3, SMAD4, SMAD3, TGFB2, MAPK1, SMAD5, SMAD7, MDM2, PDGFB, PDGFC, SMAD6, RAF1, PDGFRB, PIK3R6, MAPK13, MAPK12, SMAD1, SMAD2, CDK4, MAP2K2, MAPK3, RAPGEF5, SMAD9, PDGFD, PDGFRA, SHC2, MAPK9, MAPK10, MAPK8, MAPK11, PIK3CA, MAP2K1, PIK3CD, NRAS, TP53, PDGFA, SOS1, SOS2, TGFB1, MAPK14, SHC4, PIK3R5, PIK3R4, AR, PIK3CB, ARAF, PIK3CG, PIK3R3, BRAF, GRB2, KRAS, SHC3, SHC1, HRAS

Caption: Schematic diagram showing the RAS–RAF signalling pathway with different cancers (A) and RASopathies (B). In melanoma, in red colour, RAS and BRAF mutations activate both effector pathways: Raf–MEK–ERK (BRAF gene) and PI3K–Akt signalling. In thyroid cancer (papillary carcinoma), in grey colour, both RAS and RAF (BRAF) play a combined critical role in proliferation. Molecular cascade underlying prostate cancer (turquoise) underlies both MAPK and p53 pathways. The glioma involves PDGF, PDGFR, Sch, Grb2, SOS, Ras, Raf and MAPK. In colorectal cancer, indicated in blue colour, both TGF-β and MAPK signalling pathways play a critical role. RAS/RAF signalling transduction for developmental syndromes (NS, CFC and LEOPARD) is indicated in B.
